Curated chemical-gene interactions, Comparative Toxicogenomics Database
Organism: Homo sapiens

The compound analog results in decreased activity of protein:
- ACHE (PMID 26210933)

Interactions in context:
- the compound analog inhibits the reaction [cyclohexyl methylphosphonofluoridate results in decreased activity of ACHE protein] (PMID 26210933)
- the compound analog inhibits the reaction [Paraoxon results in decreased activity of ACHE protein] (PMID 26210933)
- the compound analog inhibits the reaction [Sarin results in decreased activity of ACHE protein] (PMID 26070418)
- the compound analog inhibits the reaction [tabun results in decreased activity of ACHE protein] (PMID 26070418, 26210933)
- the compound analog inhibits the reaction [VX-agent results in decreased activity of ACHE protein] (PMID 26070418)
- the compound inhibits the reaction [Paraoxon results in decreased activity of ACHE protein] (PMID 20227398)
- the compound inhibits the reaction [Paraoxon results in decreased activity of BCHE protein] (PMID 20227398)

Compound: pyridine-4-aldoxime (MeSH C050580)
